# 18-Carbamoyl-3,5,7,9,11,13,15,17-octaoxooctadecanoyl-[acp] + NADPH + H+ <=> C-9 Reduced nonaketamide + NADP+
KEGG reaction R06642

Equation:
18-Carbamoyl-3,5,7,9,11,13,15,17-octaoxooctadecanoyl-[acp] + NADPH + H+ <=> C-9 Reduced nonaketamide + NADP+

Compounds:
- NADPH (C00005, C21H30N7O17P3)
- NADP+ (C00006, C21H29N7O17P3)
- H+ (C00080, H)
- 18-Carbamoyl-3,5,7,9,11,13,15,17-octaoxooctadecanoyl-[acp] (C12441, C19H20NO10SR)
- C-9 Reduced nonaketamide (C12442, C19H22NO10SR)

Substrate-product pairs:
- NADPH / NADP+ (RC00001)
- 18-Carbamoyl-3,5,7,9,11,13,15,17-octaoxooctadecanoyl-[acp] / C-9 Reduced nonaketamide (RC00029)

Pathways:
- Tetracycline biosynthesis (map00253)
- Biosynthesis of type II polyketide backbone (map01056)
- Metabolic pathways (map01100)
- Biosynthesis of secondary metabolites (map01110)

Modules:
- Type II polyketide backbone biosynthesis, acyl-CoA + malonyl-CoA => polyketide (M00778)

Enzymes:
- (EC 1.1.1.-)

Orthologs:
- ketoreductase (actIII, oxyJ, K12420)

Comment:
- ketoreductase, OxyJ (otcY2-1)
